# Late cornified envelope protein 2C (gene LCE2C, UniProt Q5TA81, HMDBP07773, locus 1q21.3); also called Late envelope protein 11

Organism: Homo sapiens
General function: Involved in keratinization
Specific function: Precursors of the cornified envelope of the stratum

## Associated metabolites
Calcium

## References
PMID 16710414, PMID 15854049